CDH4
Organism: Gallus gallus
Protein name: Cadherin-4

Ligands in cell-cell communication lists:
1. CDH2 (Cadherin-2): listed by ConnectomeDB2025; inferred from the human pair; PMID 10662782
2. CDH4 (Cadherin-4): listed by ConnectomeDB2025; PMID 1712604
3. LOC769174: listed by ConnectomeDB2025; inferred from the human pair; PMID 16461340